NAcMur-Peptide-Undecaprenols (cpd29421) in ModelSEED biochemistry

formula C86H139N7O21P2R, charge -3; SMILES *C([NH3+])CCC[C@H](NC(=O)CC[C@@H](NC(=O)[C@H](C)NC(=O)[C@@H](C)O[C@H]1[C@H](O)[C@@H](CO)O[C@H](OP(=O)([O-])OP(=O)([O-])OC/C=C(/C)CC/C=C(/C)CC/C=C(/C)CC/C=C(/C)CC/C=C(/C)CC/C=C(/C)CC/C=C(/C)CC/C=C(/C)CC/C=C(\C)CC/C=C(\C)CCC=C(C)C)[C@@H]1NC(C)=O)C(=O)[O-])C(=O)N[C@H](C)C(=O)N[C@H](C)C(=O)[O-]

Synonyms: a lipid I; an alpha-MurNAc-[pentapeptide]-diphospho-undecaprenol; an undecaprenyldiphospho-3-O-peptidyl-alpha-N-acetylmuramate; an undecaprenyldiphospho-N-acetylmuramoyl peptide

MetaCyc Lipid-I, NAcMur-Peptide-Undecaprenols

Formed in:
- H2O + Peptidoglycans <=> N-Acetyl-D-glucosamine + NAcMur-Peptide-Undecaprenols (rxn42787, EC 3.2.1.17)
Consumed in:
- UDP-N-acetylglucosamine + NAcMur-Peptide-Undecaprenols <=> UDP + H+ + NAcMur-Peptide-NAcGlc-Undecaprenols (rxn28488, EC 2.4.1.227)